Organism: Escherichia coli K-12 MG1655
Location: Cell membrane; Multi-pass membrane protein (Potential)
General function: Involved in transport
Specific function: Specific function unknown

References:
PMID 11258796, PMID 11206551

Protein: Uncharacterized transporter ydhK (ydhK, Z2660, UniProt Q8X638)